Compound: 17alpha-Dihydroequilenin
KEGG compound C14498

[Properties]
  Formula: C18H20O2
  Exact mass: 268.1463
  Mol weight: 268.3502

[Cross-references]
  CAS: 6639-99-2
  PubChem: 17395498
  ChEBI: 34178
  NIKKAJI: J34.808B
